Pathway figure: Molecular mechanisms regulating autophagy
Paper: Mitophagy in the Pathogenesis of Liver Diseases . Po-Yuan Ke. Cells. 2020 Apr;9(4):831. PMC7226805, F1
Text mining of the figure suggests these Homo sapiens genes: ATG13, ATG101, ATG12, ULK1, VPS18, ATG14

Caption: Overview of the molecular mechanisms regulating autophagy. Autophagy is classified into three major types: microautophagy, chaperone-mediated autophagy (CMA), and macroautophagy. (A) Microautophagy is a dynamic lysosomal membrane process that directly enwraps and deliver the intracellular portions to the lumen of lysosomes for degradation. (B) CMA is a lysosomal degradation process that involves the recognition of proteins containing the KFERQ-like motif by HSC70 and transport into the lysosomal lumen via the interaction with LAMP2A. (C) Macroautophagy (referred to here as autophagy) is a degradation pathway that promotes membrane rearrangement to generate vacuoles to engulf the cytosolic components targeted for degradation within lysosome. Two distinct metabolic sensors, AMPK and the mTOR complex, control the initiation of autophagy. Nutrient starvation in cells triggers the suppression of mTOR by AMPK1and the translocation of the ULK1/2 complex (ULK1/2, ATG13, RB1-inducible coiled-coil 1 (RB1CC1, also known as FIP200) and ATG101) to the autophagy initiation site. Subsequently, the ULK1/2 complex leads to the recruitment and activation of the class III phosphatidylinositol-3-OH kinase (class III-PI3K complex, including Vps34/PI3KC3, Vps15, Beclin 1, and ATG14) to synthesize PtdIn(3)P. The generated PtdIn(3)P then recruits DFCP1 and WIPI family proteins to the ER-associated membrane compartment to induce the formation of the isolation membrane (IM)/phagophore. In addition to the ER, other organelles, such as the plasma membrane, mitochondria, Golgi apparatus, and recycling endosome, also supply membrane resources required for the membrane nucleation and the formation of phagophore in the initial step of autophagy. ATG9, VMP1, and coated protein complex-associated vesicles are involved in the trafficking of membrane resources for the formation of the phagophore. The expansion and elongation of the phagophore to form enclosed autophagosomes rely on two ubiquitin-like (UBL) conjugation systems. First, ATG12 is conjugated to ATG5 via ATG7 (ubiquitin activating enzyme 1, E1) and ATG10 (ubiquitin conjugation enzyme 2, E2), yielding an ATG5-ATG12 conjugate that binds to ATG16L to form an ATG5-ATG12-ATG16L complex. Second, ATG8/LC3 family proteins are post-translationally processed by a cysteine protease ATG4 to form ATG8/LC3-I. Then, ATG7 (E1) and ATG3 (E2) enzyme cascades mediate the covalent linkage of ATG8/LC3-I to PE to form the lipidated form of LC3 (ATG8/LC3-PE, also known as ATG8/LC3-II). The enclosed autophagosomes fuse with lysosomes to form mature autolysosomes, which eliminate the engulfed materials. The interactions of RAB) with FYCO1 and RILP regulate the fusion of autophagosomes with lysosomes. In addition, several protein-protein interactions and the assembly of protein complexes, including the interaction between UVRAG and RAB7, the association of PLEKHM1 with the HOPS complex, and the formation of a protein complex containing ATG14L, STX17, SNAP29, and VAMP8, also regulate autophagosome-lysosome fusion.
